Nuclear import of AARS1 (Human).
GO-CAM causal activity model. Organism: Homo sapiens.

Activities:
1. nucleocytoplasmic carrier activity, enabled by KPNA4 [direct assay: PMID 38512451]
   input: AARS1 [PMID 38512451]
   occurs in: cytoplasm [PMID 7604027]
   part of: NLS-bearing protein import into nucleus [PMID 38512451]
   directly positively regulates (+) step 2 (KPNB1 nuclear import signal receptor activity) [direct assay: PMID 28991411]
2. nuclear import signal receptor activity, enabled by KPNB1 [direct assay: PMID 14645851]
   part of: NLS-bearing protein import into nucleus [PMID 14645851]
   directly positively regulates (+) step 3 (AARS1 peptide lactyltransferase (ATP-dependent) activity) [direct assay: PMID 14645851]
3. peptide lactyltransferase (ATP-dependent) activity, enabled by AARS1 [direct assay: PMID 38512451]
   occurs in: nucleus [PMID 38512451]
   part of: positive regulation of hippo signaling [PMID 38512451]

Gene products: AARS1, KPNA4, KPNB1